Biosynthesis of cylindrospermopsin in Aphanizomenon sp. 10E9

Organism: Aphanizomenon sp. 10E9 (NCBI taxon 459665)
Biosynthetic class: NRPS, Type I; PKS
Locus: GQ385959.1
Annotation: completeness unknown, quality questionable.

Compounds
cylindrospermopsin: C15H21N5O7S, 415.1162 Da; SMILES C[C@H]1[C@H](C[C@@H]2C[C@@H](NC3=NC[C@H]1N23)[C@@H](C4=CC(=O)NC(=O)N4)O)OS(=O)(=O)O; database ids pubchem:115005

Genes, in cluster order
cyrC (ADF88260.1; 332 aa, - strand): polyketide synthase. predicted role: biosynthetic, additional; domain order PKS_KS(Hybrid-KS)
cyrA (ADF88261.1; 391 aa, + strand): amidinotransferase
cyrB (ADF88262.1; 1394 aa, + strand): mixed nonribosomal peptide synthetase/ polyketide synthase. predicted role: biosynthetic; domain order AMP-binding - PCP - PKS_KS(Hybrid-KS) - PKS_AT

References: PMID 20430808